DNA-directed RNA polymerase IV and V subunit 2
KEGG ortholog K16252
Symbol: NRPD2, NRPE2
EC: 2.7.7.6

Pathways:
RNA polymerase (map03020)

Functional classification:
KEGG Orthology (KO) > Brite Hierarchies > Protein families: genetic information processing > Transcription machinery
Enzymes > 2. Transferases > 2.7  Transferring phosphorus-containing groups > 2.7.7  Nucleotidyltransferases > 2.7.7.6  DNA-directed RNA polymerase
Transcription machinery > Eukaryotic type > RNA polymerase II system > RNA polymerase II > Pol IV and V specific subunits
RNA polymerases [br01611.html] > RNA polymerases in prokaryotes and eukaryotes

Genes in model organisms:
Arabidopsis thaliana (thale cress): NRPD2B, NRPD2A
Oryza sativa japonica (Japanese rice): 4337169, 4344774

Cross-references:
GO: 0003899

References:
Ream TS et al. Subunit compositions of the RNA-silencing enzymes Pol IV and Pol V reveal their origins as specialized forms of RNA polymerase II. Mol Cell 33:192-203 (2009) doi:10.1016/j.molcel.2008.12.015
